Caption: Under normoxic conditions (left), neutrophils express high levels of PHD2 which result in the targeting of HIF‐1α for proteasomal degradation. In this setting, neutrophil homeostasis relies on the glycolytic pathway. Neutrophils further increase both their glycolytic and pentose phosphate pathway flux in response to hypoxic culture and stimulation (right). In addition, they also upregulate the influx of extracellular glucose and glycogen storage. The neutrophil TCA cycle is a dysfunctional cycle with only partial activity.
Paper: Hypoxia and the regulation of myeloid cell metabolic imprinting: consequences for the inflammatory response. Pranvera Sadiku, et al. EMBO Rep. 2019 May;20(5):e47388. PMC6500960, F1
Pathway figure: Hypoxia and the regulation of myeloid cell metabolic imprinting: consequences for the inflammatory response
